A human disease entry

Genes
* NLRP1 (NLR family pyrin domain containing 1)

This disease is Multiple self-healing palmoplantar carcinoma.
KEGG disease H03023
Category: Cancer

Multiple self-healing palmoplantar carcinoma (MSPC) is a rare, autosomal dominant genetic condition which primarily affects epithelium lacking hair follicles, such as the palms and soles, leading to multiple keratoacanthomas. It has been reported that gain-of-function mutations in the NLRP1 gene cause MSPC. NLRP1 is the most prominent inflammasome sensor in human skin.

Classification
* Human diseases in ICD-11 classification > 02 Neoplasms > Malignant neoplasms, except primary neoplasms of lymphoid, haematopoietic, central nervous system or related tissues > Malignant neoplasms, stated or presumed to be primary, of specified sites, except of lymphoid, haematopoietic, central nervous system or related tissues > Malignant neoplasms of skin > 2C31  Squamous cell carcinoma of skin

Cross-references
* ICD-11: 2C31.1
* OMIM: 615225

References
* Zhong FL et al. Germline NLRP1 Mutations Cause Skin Inflammatory and Cancer Susceptibility Syndromes via Inflammasome Activation. Cell 167:187-202.e17 (2016) doi:10.1016/j.cell.2016.09.001
* Scheufele C et al. Multiple self-healing palmoplantar carcinoma: An aberrance of the inflammasome. JAAD Case Rep 5:261-263 (2019) doi:10.1016/j.jdcr.2019.01.001
